Organism: Homo sapiens
Category: Metabolite Pathway / Drug Action

Summary:
Metiamide is a histamine H2-receptor antagonist that can bind and inhibit histamine H2-receptor to prevent the histamine effects on basolateral memrbane in gastric parietal cell. Binding and inhibition of histamine H2-receptor can lead to decreased gastric acid secretion so that lowering gastric volume as well as acidity.

Proteins:
Potassium-transporting ATPase subunit beta (ATP4B, P51164); Potassium-transporting ATPase alpha chain 1 (ATP4A, P20648); Chloride intracellular channel protein 2 (CLIC2, O15247); Somatostatin receptor type 4 (SSTR4, P31391); Gastrin (GAST, P01350); Muscarinic acetylcholine receptor M3 (CHRM3, P20309); Histamine H2 receptor (HRH2, P25021); Gastrin/cholecystokinin type B receptor (CCKBR, P32239); Somatostatin (SST, P61278); Carbonic anhydrase 1 (CA1, P00915)

Metabolites:
Acetylcholine; Adenosine diphosphate; Adenosine triphosphate; Carbon dioxide; Chloride ion; Histamine; Hydrogen Ion; Hydrogen carbonate; Metiamide; Phosphate; Potassium; Water

Reactions:
1. Transport: Chloride ion [Cytosol] => Chloride ion [Extracellular Space]; transporter: Chloride intracellular channel protein 2 (CLIC2)
2. Adenosine triphosphate [Cytoplasm] + Water [Cytoplasm] + Hydrogen Ion [Cytoplasm] + Potassium [Extracellular Space] => Adenosine diphosphate [Cytoplasm] + Phosphate [Cytoplasm] + Hydrogen Ion [Extracellular Space] + Potassium [Cytoplasm]; catalysed by H(+)/K(+) ATPase subunit (ATP4B, ATP4A) in Cell Membrane; EC 3.6.3.10
3. Metiamide => Histamine H2 receptor (HRH2); spontaneous
4. Carbon dioxide + Water => Hydrogen Ion + Hydrogen carbonate; catalysed by Carbonic anhydrase 1 (CA1); EC 4.2.1.1; in Cytoplasm
5. Transport: Hydrogen carbonate [Cytoplasm] => Hydrogen carbonate

Regulation:
Activation (+): Histamine H2 receptor (HRH2) [Cell Membrane]; Histamine Activation of Histamine H2 Receptor; Histamine [Cell Membrane]
Activation (+): Gastrin Activation of Gastrin/cholecystokinin type B receptor; Gastrin/cholecystokinin type B receptor (CCKBR) [Cell Membrane]; Gastrin (GAST) [Cell Membrane]
Activation (+): H(+)/K(+) ATPase subunit (ATP4B, ATP4A); G-Protein Signaling Cascade; Gastrin/cholecystokinin type B receptor (CCKBR)
Inhibition (-): Somatostatin receptor type 4 (SSTR4); Somatostatin inhibition of Somatostatin receptor type 4; Somatostatin (SST)
Activation (+): Muscarinic acetylcholine receptor M3 (CHRM3); Acetylcholine; Acetylcholine activation of Muscarinic acetylcholine receptor M3

Linked pathways:
Histamine Activation of Histamine H2 Receptor; Gastrin Activation of Gastrin/cholecystokinin type B receptor; Somatostatin inhibition of Somatostatin receptor type 4; Acetylcholine activation of Muscarinic acetylcholine receptor M3; G-Protein Signaling Cascade (SMP0000751) via H(+)/K(+) ATPase subunit, Muscarinic acetylcholine receptor M3, Histamine H2 receptor

References:
PMID 4150710, PMID 1714721, PMID 7755641, PMID 10371214, PMID 9339381, PMID 22814392, PMID 17945253, PMID 3104879, PMID 2121614, PMID 15489334, PMID 1656976, PMID 15057823, PMID 2160952, PMID 2176086

Pathway: Metiamide Action Pathway (SMP0000735, PW000712)